# PINK1 (PTEN induced kinase 1)

Organism: Homo sapiens
Source: PhosphoSitePlus regulatory sites

Modified sites with a known effect (7):
- K137 ubiquitylation: AIFTQKSkPGPDPLD | function: protein degradation | PMID 28683321
- S228 phosphorylation: MWNISAGsSSEAILN | function: ubiquitination; intracellular localization; phosphorylation; enzymatic activity, induced | note: T313A and S402A mutants interfere with PINK1 phosphorylation;  regulate  substrate  phosphorylation, Parkin and Ubiquitin; promotes mitochondrial localization of parkin; induce Ubiquitin-oxyester formation | PMID 22910362; 23754282; 25527497
- T257 phosphorylation: AGEYGAVtYRKSKRG | function: intracellular localization | process: autophagy, induced; apoptosis, inhibited | note: induces mitophagy; induces localization of PARK2 | PMID 23953109; 34706234
- T313 phosphorylation: EGLGHGRtLFLVMKN | domain Pkinase | function: enzymatic activity, induced | note: contributes to activation, regulation of mitochondrial transport, abnormal mitochondrial distribution in neurons | PMID 22238344
- S402 phosphorylation: GLQLPFSsWYVDRGG | domain Pkinase | function: ubiquitination; intracellular localization; protein conformation; phosphorylation; enzymatic activity, induced | process: autophagy, induced | note: PINK1 complex formation, Parkin recruitment onto depolarized mitochondria;  mitophagy; T313A and S402A mutants interfere with PINK1 phosphorylation;  regulate  substrate  phosphorylation, Parkin and Ubiquitin; promotes mitochondrial localization of parkin; Parkin recruitment; induce Ubiquitin-oxyester formation | PMID 22910362; 23754282; 24189060; 25527497
- K433 ubiquitylation: RAVIDYSkADAWAVG | domain Pkinase | function: protein stabilization; molecular association, regulation | protein binding: TOM20 (induced) | PMID 23885119
- S495 phosphorylation: ALLQREAsKRPSARV | domain Pkinase | process: autophagy, induced | note: mitochondrial autophagy (mitophagy) | PMID 29284690

Protein type: EC 2.7.11.1; KINASE; Kinase, protein; Membrane protein, integral; Mitochondrial; Protein kinase, Other; Protein kinase, Ser/Thr (non-receptor)
UniProt: Q9BXM7
